TRNA modification in Burkholderia cenocepacia (strain HI2424)

Class: tRNA modification

Member: tRNA-cytidine(32) 2-sulfurtransferase, gene ttcA (Bcen2424_2980), UniProt A0KB51, EC 2.8.1.-
  cytidine(32) in tRNA + S-sulfanyl-L-cysteinyl-[cysteine desulfurase] + AH2 + ATP => 2-thiocytidine(32) in tRNA + L-cysteinyl-[cysteine desulfurase] + A + AMP + diphosphate + H(+) [RHEA:57048]
  Cofactors: Mg(2+), [4Fe-4S] cluster
  Location: Cytoplasm
  Function: Catalyzes the ATP-dependent 2-thiolation of cytidine in position 32 of tRNA, to form 2-thiocytidine (s(2)C32). The sulfur atoms are provided by the cysteine/cysteine desulfurase (IscS) system.
  Evidence for the pathway: by sequence model
